# 3,6-Anhydrogalactose + NADP+ + H2O <=> 3,6-Anhydro-D-galactonate + NADPH + H+
KEGG reaction R13757

Equation:
3,6-Anhydrogalactose + NADP+ + H2O <=> 3,6-Anhydro-D-galactonate + NADPH + H+

Substrate-product pairs:
3,6-Anhydrogalactose / 3,6-Anhydro-D-galactonate (RC00242)

Pathways:
Galactose metabolism (map00052)

Enzymes:
(EC 1.2.1.-)

Orthologs:
3,6-anhydro-D-galactose dehydrogenase (danD, K29252)

Comment:
3,6-anhydro-D-galactose dehydrogenase

References:
Lee SB et al. Metabolic pathway of 3,6-anhydro-D-galactose in carrageenan-degrading  microorganisms. Appl Microbiol Biotechnol 100:4109-21 (2016) PMID:26875872
